# IKBKB
Type: protein
Organism: Homo sapiens
Identifier: O14920
Protein name: Inhibitor of nuclear factor kappa-B kinase subunit beta

Curated causal relations that act on it:
IKBKG (NF-kappa-B essential modulator) up-regulates the activity of IKBKB by binding; acting in IKK-complex; target in IKK-complex.
  Evidence (PMID 12192055; Homo sapiens): The n-terminal domain of ikkgamma is required both for the binding of ikkalfa and ikkbeta and their assembly into a high-molecular-weight complex essential for activation
  Evidence (PMID 20300203; Homo sapiens): The n-terminal domain of ikkgamma is required both for the binding of ikkalfa and ikkbeta and their assembly into a high-molecular-weight complex essential for activation

SNX8 (Sorting nexin-8) up-regulates the activity of IKBKB by binding.
  Evidence (PMID 29180417; Homo sapiens, HEK-293 cell): IFNγ induced JAK1-mediated phosphorylation of SNX8 at Tyr95 and Tyr126, which promoted the recruitment of IKKβ to the JAK1 complex.

TBK1 (Serine/threonine-protein kinase TBK1) up-regulates IKBKB by binding.
  Evidence (PMID 14743216; Homo sapiens): A physical and functional map of the human tnf-alpha/nf-kappa b signal transduction pathway.

TLR1-TLR10 toll-like receptor complex (complex: TLR10, TLR1) stabilizes IKBKB by binding.
  Evidence (PMID 34180006; Homo sapiens): TLR10 is the only TLR that can antagonize TLR2 activity, inhibit downstream signal transductions, and suppress B cell adaptive immune responses (Hess et al. 2017; Oosting et al. 2014; Su et al. 2020). It acts as a negative regulator of both MyD88 and TRIF-mediated signaling, suppressing the degradation of IκB and the phosphorylation of MAPKs through the production of IFN-β (Jiang et al. 2016).

TLR2-TLR10 toll-like receptor complex (complex: TLR10, TLR2) stabilizes IKBKB by binding.
  Evidence (PMID 34180006; Homo sapiens): TLR10 is the only TLR that can antagonize TLR2 activity, inhibit downstream signal transductions, and suppress B cell adaptive immune responses (Hess et al. 2017; Oosting et al. 2014; Su et al. 2020). It acts as a negative regulator of both MyD88 and TRIF-mediated signaling, suppressing the degradation of IκB and the phosphorylation of MAPKs through the production of IFN-β (Jiang et al. 2016).

TRAPPC9 (Trafficking protein particle complex subunit 9) up-regulates the activity of IKBKB by binding.
  Evidence (PMID 15951441; Homo sapiens, HEK-293 cell): We demonstrated by immunohistochemistry that NIBP expression in the brain is localized to neurons. NIBP physically interacts with NIK, IKK(beta), but not IKK(alpha) or IKK(gamma). NIBP overexpression potentiates tumor necrosis factor-alpha-induced NF-kappaB activation through increased phosphorylation of the IKK complex and its downstream I(kappa)B(alpha) and p65 substrates.

CHUK (Inhibitor of nuclear factor kappa-B kinase subunit alpha) up-regulates the activity of IKBKB by phosphorylation at Ser177 (AKELDQGsLCTSFVG), Ser181 (DQGSLCTsFVGTLQY).
  Evidence (PMID 10022904; in vitro): Our data indicate that IKKα stimulates IKKβ kinase activity for the IκBα substrate. Finally, we demonstrate that IKKα can phosphorylate IKKβ in in vitro kinase assays.

MAP3K1 (Mitogen-activated protein kinase kinase kinase 1) up-regulates the activity of IKBKB by phosphorylation.
  Evidence (PMID 9630230; Homo sapiens): These results suggested that IKKβ was a likely substrate for MEKK1 and that MEKK1 phosphorylation of IKKβ increased its kinase activity.

MAP3K14 (Mitogen-activated protein kinase kinase kinase 14) up-regulates IKBKB by phosphorylation; target in IKK-complex.
  Evidence (PMID 9520446; Homo sapiens): Activation of the transcription factor nf-kappab by inflammatory cytokines involves the successive action of nf-kappab-inducing kinase (nik) and two ikappab kinases, ikk-alpha and ikk-beta. Here we show that nik preferentially phosphorylates ikk-alpha over ikk-beta

MAP3K3 (Mitogen-activated protein kinase kinase kinase 3) up-regulates the activity of IKBKB by phosphorylation at Ser177 (AKELDQGsLCTSFVG), Ser181 (DQGSLCTsFVGTLQY).
  Evidence (PMID 14636585; Homo sapiens): Genetic analysis showed that MEKK3, which is thought to activate IKK2 through phosphorylation (Yang et al., 2001), is necessary for TNF-alpha-induced NF-kappaB activation. Our results also suggest that IKK2 is phosphorylated on S177 and S181 on its activation loop by MEKK3.

MAP3K7 (Mitogen-activated protein kinase kinase kinase 7) up-regulates the activity of IKBKB by phosphorylation at Ser177 (AKELDQGsLCTSFVG), Ser181 (DQGSLCTsFVGTLQY); target in IKK-complex.
  Evidence (PMID 19632174; Homo sapiens): Tak1 become activated and then phosphorylates and activates ikk2 which in turn now phosphorylates ikba, marking it for k48-ubiquitination and proteasomal degradation. tak1 kinase complex phosphorylates and activates ikk in a manner that depends on traf6 and ubc13-uev1a our studies suggests that tak1_ acts as an upstream activating kinase for ikkbeta.
  Evidence (PMID 11460167; Homo sapiens): Tak1 become activated and then phosphorylates and activates ikk2 which in turn now phosphorylates ikba, marking it for k48-ubiquitination and proteasomal degradation. tak1 kinase complex phosphorylates and activates ikk in a manner that depends on traf6 and ubc13-uev1a our studies suggests that tak1_ acts as an upstream activating kinase for ikkbeta.

PDPK1 (3-phosphoinositide-dependent protein kinase 1) up-regulates the activity of IKBKB by phosphorylation at Ser181 (DQGSLCTsFVGTLQY).
  Evidence (PMID 16207722; Homo sapiens): We found that PDK1 directly phosphorylates IKKbeta at the Ser(181) residue in the activation loop, leading to NF-kappaB nuclear translocation and NF-kappaB-dependent anti-apoptotic gene expression.

PRKAA2 (5'-AMP-activated protein kinase catalytic subunit alpha-2) up-regulates IKBKB by phosphorylation at Ser181 (DQGSLCTsFVGTLQY), Ser177 (AKELDQGsLCTSFVG); target in IKK-complex.
  Evidence (PMID 21673972; Homo sapiens): These results demonstrate that the ikk is a direct substrate of ampk_2 and that its phosphorylation on ser177 and ser181no initiates the activation of the ampk_2 in endothelial cells which in turn phosphorylates and activates the _-subunit of the ikk. The latter also induces a higher rate of ikk auto-inactivation and thus attenuates the activation of nf_b and the expression of inflammatory genes

PRKCE (Protein kinase C epsilon type) up-regulates the activity of IKBKB by phosphorylation at Ser177 (AKELDQGsLCTSFVG).
  Evidence (PMID 23123196; Homo sapiens): Monoubiquitylated PKCε interacts with a ubiquitin-binding domain in NEMO zinc finger and recruits the cytosolic IKK complex to the plasma membrane, where PKCε phosphorylates IKKβ at Ser177 and activates IKKβ. These results indicate that PKCepsilon phosphorylates IKKbeta at S177 and activates IKKbeta, which in turn induces PKM2 upregulation.

PRKCZ (Protein kinase C zeta type) up-regulates the activity of IKBKB by phosphorylation at Ser181 (DQGSLCTsFVGTLQY), Ser177 (AKELDQGsLCTSFVG).
  Evidence (PMID 10022904; Homo sapiens): Activation of IkappaB kinase beta by protein kinase C isoforms.   Interestingly, recombinant active zetaPKC and alphaPKC are able to stimulate in vitro the activity of IKKbeta but not that of IKKalpha. In addition, evidence is presented here that recombinant zetaPKC directly phosphorylates IKKbeta in vitro, involving Ser177 and Ser181. Collectively, these results demonstrate a critical role for the PKC isoforms in the NF-kappaB pathway at the level of IKKbeta activation and IkappaB degradation.

SRC (Proto-oncogene tyrosine-protein kinase Src) up-regulates the activity of IKBKB by phosphorylation at Tyr188 (SFVGTLQyLAPELLE); target in IKK-complex.
  Evidence (PMID 12707358; Homo sapiens): These results indicate that c-src can associate with ikkbeta and phosphorylate its tyrosine residues after tnf-alfa or tpa stimulation.

SRC (Proto-oncogene tyrosine-protein kinase Src) up-regulates IKBKB by phosphorylation at Tyr188 (SFVGTLQyLAPELLE), Tyr199 (ELLEQQKyTVTVDYW); target in IKK-complex.
  Evidence (PMID 12645577; Homo sapiens): These results indicate that c-src can associate with ikkbeta and phosphorylate its tyrosine residues after tnf-alfa or tpa stimulation.

TBK1 (Serine/threonine-protein kinase TBK1) up-regulates the activity of IKBKB by phosphorylation.
  Evidence (PMID 30791439; Homo sapiens): Only TBK1 phosphorylates and activates IKKβ, functioning additionally as an IKK kinase [ xref ].

CLU (Clusterin) destabilizes IKBKB by binding.
  Evidence (PMID 20068069; Homo sapiens, LNCaP cell): CLU-2 is a ubiquitin binding protein (UBP) that enhances proteasome activity. sCLU promotes degradation of COMMD1. sCLU interacts with the SCF-βTrCP E3 ligase complex, serving as a scaffolding chaperone to form a multimeric protein complex that facilitates COMMD1 and I-κB ubiquitination and proteasomal degradation.

FBXW11 (F-box/WD repeat-containing protein 11) destabilizes IKBKB by binding.
  Evidence (PMID 10321728; Homo sapiens, HEK-293 cell): We identified a human F-box/WD40 repeats protein (HOS), which is homologous to Slimb/h betaTrCP. Being a part of SCF complex with Skp1 and Cullin1, HOS specifically interacted with the phosphorylated IkappaB and beta-catenin, targeting these proteins for proteasome-dependent degradation in vivo.

N'-(1,8-dimethyl-4-imidazo[1,2-a]quinoxalinyl)ethane-1,2-diamine (chemical) down-regulates the activity of IKBKB by chemical inhibition.
  Evidence (PMID 22037378; in vitro): Our data set represents the most detailed comprehensive assessment of the reactivity of known and clinical kinase inhibitors across the kinome published to date.   The data also show that for at least 15 of the 27 kinases that are the primary, intended targets for the compounds tested and that are represented in the assay panel, selective inhibitors, as assessed by both absolute selectivity across the kinome and selectivity relative to the primary target, are among the 72 tested here.

N-(6-Chloro-7-methoxy-9H-pyrido[3,4-b]indol-8-yl)-2-methylnicotinamide (chemical) down-regulates the activity of IKBKB by chemical inhibition.
  Evidence (PMID 22037378; in vitro): Our data set represents the most detailed comprehensive assessment of the reactivity of known and clinical kinase inhibitors across the kinome published to date.   The data also show that for at least 15 of the 27 kinases that are the primary, intended targets for the compounds tested and that are represented in the assay panel, selective inhibitors, as assessed by both absolute selectivity across the kinome and selectivity relative to the primary target, are among the 72 tested here.

CASP3 (Caspase-3) down-regulates IKBKB by cleavage at Asp242 (VRQKSEVdIVVSEDL), Asp373 (PATQCISdGKLNEGH), Asp78 (PNVVAARdVPEGMQN), Asp546 (ALQTDIVdLQRSPMG).
  Evidence (PMID 11741536; Homo sapiens): Ikappab kinase (ikk) beta was specifically proteolyzed by caspase-3-related caspases at aspartic acid residues 78, 242, 373, and 546 during tumor necrosis factor (tnf)-alpha-induced apoptosis.

Caspase 3 complex (complex: CASP3) down-regulates IKBKB by cleavage at Asp242 (VRQKSEVdIVVSEDL), Asp78 (PNVVAARdVPEGMQN), Asp373 (PATQCISdGKLNEGH), Asp546 (ALQTDIVdLQRSPMG).
  Evidence (PMID 11741536; Homo sapiens): Ikappab kinase (ikk) beta was specifically proteolyzed by caspase-3-related caspases at aspartic acid residues 78, 242, 373, and 546 during tumor necrosis factor (tnf)-alpha-induced apoptosis.

PPM1A (Protein phosphatase 1A) down-regulates the activity of IKBKB by dephosphorylation at Ser177 (AKELDQGsLCTSFVG), Ser181 (DQGSLCTsFVGTLQY).
  Evidence (PMID 18930133; Homo sapiens): PPM1A and PPM1B act as IKKbeta phosphatases to terminate TNFalpha-induced IKKbeta-NF-kappaB activation Overexpression of PPM1A or PPM1B results in dephosphorylation of IKKbeta at Ser177 and Ser181 and termination of IKKbeta-induced NF-kappaB activation.

PPM1A (Protein phosphatase 1A) down-regulates IKBKB by dephosphorylation at Ser181 (DQGSLCTsFVGTLQY), Ser177 (AKELDQGsLCTSFVG).
  Evidence (PMID 18930133; Homo sapiens): Using a functional genomic approach, we have identified two protein serine/threonine phosphatases, ppm1a and ppm1b, as ikkbeta phosphatases. Overexpression of ppm1a or ppm1b results in dephosphorylation of ikkbeta at ser177 and ser181 and termination of ikkbeta-induced nf-kappab activation

PPM1B (Protein phosphatase 1B) down-regulates IKBKB by dephosphorylation at Ser177 (AKELDQGsLCTSFVG), Ser181 (DQGSLCTsFVGTLQY).
  Evidence (PMID 18930133; Homo sapiens): Using a functional genomic approach, we have identified two protein serine/threonine phosphatases, ppm1a and ppm1b, as ikkbeta phosphatases. Overexpression of ppm1a or ppm1b results in dephosphorylation of ikkbeta at ser177 and ser181 and termination of ikkbeta-induced nf-kappab activation

PPM1B (Protein phosphatase 1B) down-regulates the activity of IKBKB by dephosphorylation at Ser177 (AKELDQGsLCTSFVG), Ser181 (DQGSLCTsFVGTLQY).
  Evidence (PMID 18930133; Homo sapiens): PPM1A and PPM1B act as IKKbeta phosphatases to terminate TNFalpha-induced IKKbeta-NF-kappaB activation Overexpression of PPM1A or PPM1B results in dephosphorylation of IKKbeta at Ser177 and Ser181 and termination of IKKbeta-induced NF-kappaB activation.

PPP2CB (Serine/threonine-protein phosphatase 2A catalytic subunit beta isoform) down-regulates the activity of IKBKB by dephosphorylation at Ser177 (AKELDQGsLCTSFVG), Ser181 (DQGSLCTsFVGTLQY).
  Evidence (PMID 19607706; Homo sapiens, carcinoma cell): Permanent activation of the upstream kinase IKK beta results from UVB-induced inhibition of the catalytic subunit of Ser-Thr phosphatase PP2A (PP2Ac), leading to immediate phosphorylation and degradation of newly synthesized I kappaB alpha Chronic Ser 177/181 phosphorylation of IKKβ was due to UVB-induced inhibition of the catalytic subunit of the Ser-Thr phosphatase PP2A (PP2Ac)

IKBKB (Inhibitor of nuclear factor kappa-B kinase subunit beta) down-regulates the activity of IKBKB by phosphorylation at Ser695 (MSQPSTAsNSLPEPA), Ser682 (SMNASRLsQPGQLMS), Ser705 (LPEPAKKsEELVAEA), Ser679 (SPDSMNAsRLSQPGQ), Ser697 (QPSTASNsLPEPAKK), Ser740 (SFTALDWsWLQTEEE), Ser692 (GQLMSQPsTASNSLP), Ser670 (SKVRGPVsGSPDSMN), Ser689 (SQPGQLMsQPSTASN), Ser672 (VRGPVSGsPDSMNAS), Ser675 (PVSGSPDsMNASRLS), Ser756 (HSCLEQAs), Ser750 (QTEEEEHsCLEQAS), Ser733 (TVREQDQsFTALDWS); acting in IKK-complex; target in IKK-complex.
  Evidence (PMID 10195894; Homo sapiens): Once activated, IKKbeta autophosphorylated at a carboxyl-terminal serine cluster. Such phosphorylation decreased IKK activity and may prevent prolonged activation of the inflammatory response.
  Evidence (PMID 10195894; Homo sapiens): Once activated, ikkbeta autophosphorylated at a carboxyl-terminal serine cluster. Such phosphorylation decreased ikk activity and may prevent prolonged activation of the inflammatory response

PLK1 (Serine/threonine-protein kinase PLK1) down-regulates IKBKB by phosphorylation at Ser750 (QTEEEEHsCLEQAS), Ser733 (TVREQDQsFTALDWS), Ser740 (SFTALDWsWLQTEEE).
  Evidence (PMID 18957422; Homo sapiens): Plk1 phosphorylates serines 733, 740, and 750 in the gammabd of ikkbeta in vitro. Phosphorylating gammabd with plk1 decreased its affinity for ikkgamma

Cullin 1-RBX1-Skp1 (complex: RBX1, SKP1, CUL1) destabilizes IKBKB by polyubiquitination.
  Evidence (PMID 10321728; Homo sapiens, HEK-293 cell): We identified a human F-box/WD40 repeats protein (HOS), which is homologous to Slimb/h betaTrCP. Being a part of SCF complex with Skp1 and Cullin1, HOS specifically interacted with the phosphorylated IkappaB and beta-catenin, targeting these proteins for proteasome-dependent degradation in vivo.

RUNX3 (Runt-related transcription factor 3) represses the expression of IKBKB by transcriptional regulation (indirect).
  Evidence (PMID 17956589; Homo sapiens): Comprehensive analysis using a cDNA microarray showed that RUNX3 upregulated 17 apoptosis-related genes (including FADD, TRAF6, caspase-2, ING1, ING4, Calpain 10, and DNase1) and downregulated 135 apoptosis-related genes (including FLIP, PEA15, TXN2, HSPD1, IKK, and TIAL1) in MKN-1 cells.

ASB8 (Ankyrin repeat and SOCS box protein 8) destabilizes IKBKB by ubiquitination.
  Evidence (PMID 31009856; Homo sapiens, HEK-293 cell): In turn, ASB8 facilitated K48-linked ubiquitination and degradation of IKKbeta via the ubiquitin-proteasome pathway, resulting in remarkable inhibition of I-kappa-B-alpha (IkappaBalpha) and of p65 phosphorylation, consequently suppressing NF-kappaB activity.

SCF-betaTRCP (complex: SKP1, CUL1, BTRC) destabilizes IKBKB by ubiquitination.
  Evidence (PMID 20068069; Homo sapiens, LNCaP cell): CLU-2 is a ubiquitin binding protein (UBP) that enhances proteasome activity. sCLU promotes degradation of COMMD1. sCLU interacts with the SCF-βTrCP E3 ligase complex, serving as a scaffolding chaperone to form a multimeric protein complex that facilitates COMMD1 and I-κB ubiquitination and proteasomal degradation.